EC 1.1.1.435: L-fucose dehydrogenase

Reaction catalysed:
- beta-L-fucose + NADP(+) = L-fucono-1,5-lactone + NADPH + H(+)
Comments:
- The enzyme, characterized from the bacterium Burkholderia multivorans, participates in an L-fucose degradation pathway.
- The enzyme catalyzes the oxidation of beta-L-fucopyranose to L-fucono-1,5-lactone, which is unstable and is rapidly converted to L-fucono-1,4-lactone.
- The alpha anomer is not recognized.
- The enzyme can also act on beta-L-galactopyranose and D-arabinose with lower activity.
- NADP(+) is a better cosubstrate than NAD(+).
Class: Oxidoreductases (EC 1.-.-.-) > Acting on the CH-OH group of donors (EC 1.1.-.-) > With NAD(+) or NADP(+) as acceptor (EC 1.1.1.-)
Rhea reactions: beta-L-fucose + NADP(+) = L-fucono-1,5-lactone + NADPH + H(+) (RHEA:75215); D-arabinose + NADP(+) = D-arabinono-1,5-lactone + NADPH + H(+) (RHEA:75267)
Pathways recorded on its proteins:
- Carbohydrate degradation; L-fucose degradation (1)

Swiss-Prot proteins (1 in 1 organisms):
- Burkholderia multivorans (strain ATCC 17616 / 249): BMULJ_04919 (A0A0H3KNE7)
